Pathway: L-arginine degradation via ADI pathway
Organism: Streptococcus pyogenes serotype M2 (strain MGAS10270)

Class: Amino-acid degradation

Sub-pathway: carbamoyl phosphate from L-arginine
Step 1 of 2: Arginine deiminase, gene arcA (MGAS10270_Spy1290), UniProt Q1JFY9, EC 3.5.3.6
  L-arginine + H2O = L-citrulline + NH4(+) [RHEA:19597]
  Location: Cytoplasm
  Evidence for the pathway: by sequence model
Step 2 of 2: Ornithine carbamoyltransferase, gene arcB (MGAS10270_Spy1288), UniProt Q1JFZ1, EC 2.1.3.3
  carbamoyl phosphate + L-ornithine = L-citrulline + phosphate + H(+) [RHEA:19513]
  Location: Cytoplasm
  Function: Reversibly catalyzes the transfer of the carbamoyl group from carbamoyl phosphate (CP) to the N(epsilon) atom of ornithine (ORN) to produce L-citrulline.
  Evidence for the pathway: by sequence model
